Pathway figure: Network Analysis of Metabolite GWAS Hits: Implication of CPS1 and the Urea Cycle in Weight Maintenance
Paper: Network Analysis of Metabolite GWAS Hits: Implication of CPS1 and the Urea Cycle in Weight Maintenance. Alice Matone, et al. PLoS One. 2016;11(3):e0150495. PMC4777532, F3
Automatic matches of the figure's words to Homo sapiens gene names (unchecked): TXNDC12, RELN, FYN, ABHD14A, GAD1, GSTT2B, ARG1, OAT, ALDH3A2, GLUL, GLS, CACNG4, ARG2, GAD2, CAD, ASNS, ACTN2, SUPT3H, ASPA, ANPEP, TAF10, MTHFD2, NIT2, AMT, ATIC, NOS2, NOS1, CARNS1, OGDHL, NF1, SCP2, TYMS, NAGS, DHFR, MTR, DLD, PPY, MED1, GATM, MTHFD1L, TBL1X, SHMT2, FOXA2, GAL, AN, GLDC, CBS, NAF1, INS, PIPOX, SDS, AGXT, SARDH, DAO, SPTLC2, SNAP25, ALAD, GNMT, VAMP2, GLYATL2, GLYATL1, RAB3A, HYI, GLYAT, ACSM2B, ACSM1

Caption: Networks for CPS1 and Glycine (77 and 383 nodes, respectively) were built from publicly available databases and subsequently merged. Purple nodes belong to the CPS1 network; green nodes belong to the Glycine network; orange nodes are shared between the two networks (33). The bigger nodes represent CPS1 and Glycine. Nodes with bigger labels represent the genes in the One carbon pool by folate KEGG pathway underlined from the gene enrichment analysis.
